siroamide (cpd24962) in ModelSEED biochemistry

formula C42H40N5O15, charge -7, mass 861.0; SMILES C[C@@]1(CC(N)=O)c2cc3[nH]c(cc4nc(cc5[nH]c(cc(n2)[C@H]1CCC(=O)[O-])[C@@](C)(CC(=O)[O-])[C@@H]5CCC(=O)[O-])C(CC(=O)[O-])=C4CCC(=O)[O-])c(CCC(=O)[O-])c3CC(=O)[O-]; InChIKey YPXHREMQARDHRX-AHGFGAHVSA-G

MetaCyc CPD-7907

Formed in:
- H2O + ATP + L-Glutamine + Sirohydrochlorin <=> ADP + Phosphate + L-Glutamate + H+ + siroamide (rxn24695, EC 6.3.5.M1)
Consumed in:
- Fe+2 + siroamide <=> 2 H+ + siroheme amide (rxn24696, EC 4.99.1.M1)